Increase, Regenerative cell proliferation (terminal bronchiolar epithelial cells)
Key event 734, AOP-Wiki

Level of organisation: Cellular
Component: process epithelial cell proliferation (GO:0050673), object bronchial epithelial cell (CL:0002328), action increased
Upstream events: Increase, Necrosis (terminal bronchiolar cells)
Downstream events: Increase, Hyperplasia (terminal bronchiolar cells)

Part of:
- Cytotoxicity leading to bronchioloalveolar adenomas and carcinomas (in mouse) (AOP 109, as key event)